tRNA-pseudouridine synthase (EC 5.4.99.25): catalytic mechanism

tRNA-pseudouridine synthase II (TruB) from Thermotoga maritima catalyses the conversion of tRNA uridine to tRNA pseudouridine at position 55 in tRNA. The formation of pseudouridine is shown to be important for the structural integrity of tRNA. TruB is responsible for the pseudouridine residue present in the T loops of virtually all tRNAs. TruB recognises the preformed 3-D structure of the T loop primarily through shape complementarity. It accesses its substrate uridyl residue by flipping out the nucleotide and disrupts the tertiary structure of tRNA [PMID:11779468]. The catalytic domain consists of two subdomains, each of which has an alpha+beta structure that has some similarity to the ferredoxin-like fold (note: some pseudouridine synthases contain additional domains). The active site is the most conserved structural region of the superfamily and is located between the two homologous domains. There are four distinct families of pseudouridine synthases that share no global sequence similarity, but which do share the same fold of their catalytic domain(s) and uracil-binding site and are descended from a common molecular ancestor. [PMID:10529181] There is still much debate as to the exact mechanism of this enzyme.
Reference protein: tRNA pseudouridine synthase B, truB (Q9WZW0) of Thermotoga maritima (strain ATCC 43589 / DSM 3109 / JCM 10099 / NBRC 100826 / MSB8)
Reaction: uridine 5'-monophosphate(1-) residue (CHEBI:65315) => pseudouridine 5'-phosphate(1-) residue (CHEBI:65314)

Mechanism proposal 1 (rating 3 of 3): This entry represents the so-called "glycal mechanism." This mechanism begins with deprotonation of C2′ to eliminate the pyrimidine ring and form the glycal intermediate followed by reattachment of the repositioned pyrimidine ring to form the C-glycoside. In this proposal, Asp39 acts as a general acid/base, rather than a catalytic nucleophile.
Step 1. Intramolecular elimination of the uridine group to produce an oxycarbenium intermediate.
Step 2. Asp39 abstracts a proton from the riobse intermediate.
Step 3. The pyrimidine base rotates in the active site. The negative charge on the nitrogen then initiates a nucleophilic attack onto the ribose intermediate.
Step 4. Asp39 abstracts a proton from the tetrahedral carbon intermediate, generating the pseudouridine product.
Step 5. Inferred return step.
Chemical components: bimolecular nucleophilic addition, inferred reaction step, native state of enzyme regenerated, assisted tautomerisation (not keto-enol), proton transfer, intramolecular elimination
References: Pseudouridine: Still mysterious, but never a fake (uridine)! (PMID:25616362); An arginine-aspartate network in the active site of bacterial TruB is critical for catalyzing pseudouridine formation (PMID:24371284); Dissecting the Roles of a Strictly Conserved Tyrosine in Substrate Recognition and Catalysis by Pseudouridine 55 Synthase† (PMID:16300397); A conserved aspartate of tRNA pseudouridine synthase is essential for activity and a probable nucleophilic catalyst. (PMID:9425056); The Pseudouridine Synthases Proceed through a Glycal Intermediate (PMID:27292228); The roles of the essential Asp-48 and highly conserved His-43 elucidated by the pH dependence of the pseudouridine synthase TruB (PMID:15581587); Cocrystal structure of a tRNA Psi55 pseudouridine synthase: nucleotide flipping by an RNA-modifying enzyme. (PMID:11779468)

Mechanism proposal 2 (rating 2 of 3): In this proposal, a Michael Adduct is formed through the nucleophilic attack at C6 of the target uridine by Asp 39 and leads to cleavage of the N1-C1' glycosidic bond. A 180 degree rotation of the uracil ring about the new C6−Odelta1 bond juxtaposes C5 with C1' and allows for carbon-carbon formation, followed by breakdown of the covalent PsiS I−tRNA.
Step 1. Asp39 initiates a nucleophilic attack upon the C1 of the uridine tRNA.
Step 2. The oxyanion intermediate collapses, deprotonating an unidentified base (shown as water here for mechanism purposes).
Step 3. The sugar ring eliminates the uridine base.
Step 4. The negatively charged N of the uridine base abstracts a proton from a general base (shown here as Tyr67).
Step 5. The Uridine rotates in the active site. The base (Tyr69) deprotonates which causes the uridine to attack the sugar ring.
Step 6. An unidentified base (shown as water here) deprotonates the carbon newly attached to the sugar ring, eliminating the Asp and generating the final product.
Chemical components: bimolecular nucleophilic addition, enzyme-substrate complex formation, unimolecular homolytic elimination, assisted keto-enol tautomerisation, bimolecular elimination, proton transfer
References: The roles of the essential Asp-48 and highly conserved His-43 elucidated by the pH dependence of the pseudouridine synthase TruB (PMID:15581587); Cocrystal structure of a tRNA Psi55 pseudouridine synthase: nucleotide flipping by an RNA-modifying enzyme. (PMID:11779468); The structural basis for tRNA recognition and pseudouridine formation by pseudouridine synthase I. (PMID:10625422); Mechanistic Investigations of the Pseudouridine Synthase RluA Using RNA Containing 5-Fluorouridine† (PMID:17002302); Conformational change of pseudouridine 55 synthase upon its association with RNA substrate (PMID:14990747); Structure of tRNA pseudouridine synthase TruB and its RNA complex: RNA recognition through a combination of rigid docking and induced fit (PMID:14566049); An arginine-aspartate network in the active site of bacterial TruB is critical for catalyzing pseudouridine formation (PMID:24371284); Precursor complex structure of pseudouridine synthase TruB suggests coupling of active site perturbations to an RNA-sequestering peripheral protein domain (PMID:15987897); Crystal Structure of the Apo Forms of 55 tRNA Pseudouridine Synthase from Mycobacterium tuberculosis: A HINGE AT THE BASE OF THE CATALYTIC CLEFT (PMID:15028724); Pseudouridine: Still mysterious, but never a fake (uridine)! (PMID:25616362)

Mechanism proposal 3 (rating 2 of 3): This mechanism represents the acyl-enzyme proposal: Asp 39 nucleophilically attacks the C1' atom of the ribose, detaching the uracil base from the ribose. Rotation of the detached base occurs, and re-attachment of the rotated base results in the formation of the C5-C1' bond between the base and the ribose, and detaching Asp 39. The OH group of Tyr 67 donates its proton to N1 atom of the base, while abstracting the C5 proton from the base.
Step 1. Asp39 initiates a nucleophilic attack upon the C1 of the uridine tRNA in a substitution reaction, displacing the uridine base as an anion.
Step 2. The uridine undergoes rotation within the active site. The anion then initiates double bond rearrangement, which results in nucleophilic attack of the transient carbanion (from the C=C) on the covalently bound tRNA molecule in a substitution reaction, displacing Asp39.
Step 3. The pseudouridine then deprotonates Tyr67, which in turn deprotonates the sugar bound carbon of the ring forming the final product.
Chemical components: enzyme-substrate complex formation, intermediate terminated, overall product formed, bimolecular nucleophilic substitution, native state of enzyme regenerated, enzyme-substrate complex cleavage, proton relay, assisted tautomerisation (not keto-enol), overall reactant used, intermediate formation, proton transfer
References: The structural basis for tRNA recognition and pseudouridine formation by pseudouridine synthase I. (PMID:10625422); Dissecting the Roles of a Strictly Conserved Tyrosine in Substrate Recognition and Catalysis by Pseudouridine 55 Synthase† (PMID:16300397); A conserved aspartate of tRNA pseudouridine synthase is essential for activity and a probable nucleophilic catalyst. (PMID:9425056); The roles of the essential Asp-48 and highly conserved His-43 elucidated by the pH dependence of the pseudouridine synthase TruB (PMID:15581587); Cocrystal structure of a tRNA Psi55 pseudouridine synthase: nucleotide flipping by an RNA-modifying enzyme. (PMID:11779468); Conformational change of pseudouridine 55 synthase upon its association with RNA substrate (PMID:14990747); An arginine-aspartate network in the active site of bacterial TruB is critical for catalyzing pseudouridine formation (PMID:24371284); Precursor complex structure of pseudouridine synthase TruB suggests coupling of active site perturbations to an RNA-sequestering peripheral protein domain (PMID:15987897); Crystal Structure of the Apo Forms of 55 tRNA Pseudouridine Synthase from Mycobacterium tuberculosis: A HINGE AT THE BASE OF THE CATALYTIC CLEFT (PMID:15028724); The Products of 5-Fluorouridine by the Action of the Pseudouridine Synthase TruB Disfavor One Mechanism and Suggest Another (PMID:21744792); Chips off the old block (PMID:11976723); Pseudouridine: Still mysterious, but never a fake (uridine)! (PMID:25616362)

Catalytic residues:
- Asp39 (Asp39 in PDB 1ze1 chain A, CATH 3.30.2350.10): covalently attached, nucleofuge, nucleophile, proton acceptor, proton donor
- Tyr67 (Tyr67 in PDB 1ze1 chain A, CATH 3.30.2350.10): electrostatic stabiliser, hydrogen bond acceptor, hydrogen bond donor, proton acceptor, proton donor, proton relay, van der waals interaction
- Asp81 (Asp81 in PDB 1ze1 chain A, CATH 3.30.2350.10): activator, increase acidity, increase basicity, increase electrophilicity
- Arg172 (Arg172 in PDB 1ze1 chain A, CATH 3.30.2350.10): activator, increase acidity, increase basicity, increase electrophilicity
